Ortholog: SARS coronavirus accessory protein 8
KEGG ortholog K24583

Pathways:
- Viral genome structure (map03230)
- Virion - Coronavirus (map03262)
- Coronavirus disease - COVID-19 (map05171)

Functional classification:
- KEGG Orthology (KO) > Brite Hierarchies > Viral protein families > Viral proteins
- Viral proteins > +ssRNA viruses > Coronavirus

References:
- Wu F et al. A new coronavirus associated with human respiratory disease in China. Nature 579:265-269 (2020) doi:10.1038/s41586-020-2008-3
